Nocardicin G (cpd17489) in ModelSEED biochemistry

formula C19H18N3O6, charge -1; SMILES N[C@@H](C(=O)N[C@H]1CN([C@@H](C(=O)[O-])c2ccc(O)cc2)C1=O)c1ccc(O)cc1; InChIKey SAVAPYNOQXYBJS-ARFHVFGLSA-M

Synonyms: (2R)-[(3S)-3-{[(2R)-2-azaniumyl-2-(4-hydroxyphenyl)acetyl]amino}-2-oxoazetidin-1-yl](4-hydroxyphenyl)acetate

KEGG C17355; MetaCyc CPD-9418; ChEBI 131919

Formed in:
- D-4-hydroxyphenylglycine-L-seryl-L 4-hydroxyphenylglycine <=> H2O + Nocardicin G (rxn42647)
Consumed in:
- S-Adenosyl-L-methionine + Nocardicin G <=> 5-Methylthioadenosine + Isonocardicin C (rxn44697)
- O2 + Nocardicin G => H2O + Nocardicin E (rxn45364)